Aggrecan core protein (gene ACAN, UniProt P16112, HMDBP01921, locus 15q26.1); also called Aggrecan core protein 2, CSPCP, Cartilage-specific proteoglycan core protein, Chondroitin sulfate proteoglycan 1, Chondroitin sulfate proteoglycan core protein 1

Organism: Homo sapiens
Type: enzyme
Location: Secreted; extracellular space; extracellular matrix
General function: Involved in binding
Specific function: This proteoglycan is a major component of extracellular matrix of cartilagenous tissues. A major function of this protein is to resist compression in cartilage. It binds avidly to hyaluronic acid via an N-terminal globular region
Domains: Sushi (PF00084), Lectin_C (PF00059), V-set (PF07686), EGF (PF00008), Xlink (PF00193)

Associated metabolites:
Hyaluronic acid

Gene Ontology:
Function: hyaluronic acid binding; glycosaminoglycan binding; polysaccharide binding; pattern binding; binding
Process: cellular process; cell adhesion

References:
PMID 16335952, PMID 1985970, PMID 7574678, PMID 1569188, PMID 7524681, PMID 8216415, PMID 7827755, PMID 8611178, PMID 2789216, PMID 16080123, PMID 17588949, PMID 19110214